Ligand: pyronaridine
Type: synthetic organic

Targets:
 (pIC50 8.3; plasmodium falciparum nf54; [3H]-hypoxanthine incorporation; PMID 22363211)
 (pIC50 8.0; plasmodium falciparum w2; [3H]-hypoxanthine incorporation; PMID 22363211)
 (pIC50 8.2; plasmodium falciparum 7g8; [3H]-hypoxanthine incorporation; PMID 22363211)
 (pIC50 8.3; plasmodium falciparum tm90c2a; [3H]-hypoxanthine incorporation; PMID 22363211)
 (pIC50 8.2; plasmodium falciparum v1/s; [3H]-hypoxanthine incorporation; PMID 22363211)
 (pIC50 8.4; plasmodium falciparum d6; [3H]-hypoxanthine incorporation; PMID 22363211)
 (pIC50 8.2; plasmodium falciparum k1; [3H]-hypoxanthine incorporation; PMID 22363211)